ARL15 (ADP-ribosylation factor-like 15)
Signalling relations curated in SPIKE. Organism: Homo sapiens.

- Upstream: CREB1 activates (+) ARL15 by transcription regulation. CREB1 TF target genes [Sherman 2010, PMID 20864035]
- Interacts with: FUNDC2 (IP) [PMID 16169070]; PDE6D (IP) [PMID 16169070]; GAPDH (IP) [PMID 16169070, 16713569]; UNC119 (IP) [PMID 16169070]; CCDC90B (Y2H) [PMID 16169070]; TUBB4B (Y2H) [PMID 16169070]; TUBB2A (IP) [PMID 16169070]; GRIPAP1 (IP) [PMID 16169070]; TFG (IP) [PMID 16169070]; B4GALT3 (IP) [PMID 16169070]; CRMP1 (IP) [PMID 16169070]; PTN (IP) [PMID 16169070, 16713569]; UBR1 (IP) [PMID 16169070]; RPL8 (IP) [PMID 16169070]; RPL9 (Y2H) [PMID 17145710]